Possible Homo sapiens genes, matched automatically to the figure's text: NODAL, RNF43, ZNRF3, FZD7, CTNNB1, SMAD5, SMAD1, APC, SMAD2, SMAD3, SMAD4, TF
Possible Mus musculus genes, matched automatically to the figure's text: Nodal, Rnf43, Bmp4, Znrf3, Mp, Fzd7, ras, Ctnnb1, Smad5, Smad1, Apc, Smad2, Smad3, Smad4

Caption: Summary of signaling pathways involved in the differentiation of pluripotent cells into corneal epithelial cells. (a) Inhibition of Wnt secretion: IWP2 blocks porcupine, leading to reduction of palmitoylated Wnt protein so Wnt cannot interact with Wntless (WLS) which transports Wnt to plasma membrane; (b) Signaling pathways in regulating the corneal epithelial differentiation of pluripotent cells. Firstly, inhibition of Wnt pathway: (1) Blocking initiation of Wnt pathway by blocking Wnt (SFRP), LRP5/6 receptor (Dkks), and Frizzled receptor (RNF43, ZNRF3, SFRP); (2) Increasing degradation of β-catenin by IWR1 lead to block transcription of Wnt target genes; (3) Decreasing translocation of β-catenin from the cytoplasm into cell nucleus by RA, SU6656 leading to decrease in expression of Wnt target genes. Secondly, the activation FGF signaling pathway by supplement bFGF. Thirdly, the activation BMP signaling pathway by using BMP4. Lastly, inhibition TGF-β signaling by using inhibitors of TGF-β type I receptor (SB505124, SB431542, A83-01, A77-01).
Paper: Differentiation Induction of Human Stem Cells for Corneal Epithelial Regeneration. Kasem Theerakittayakorn, et al. Int J Mol Sci. 2020 Nov;21(21):7834. PMC7660084, F1
Pathway figure: Summary of signaling pathways involved in the differentiation of pluripotent cells into corneal epithelial cells
